MNXR149792: liquiritigenin,[reduced NADPH---hemoprotein reductase]:oxygen oxidoreductase (licodione-forming)

Reaction: (2S)-liquiritigenin (MNXM1370925) + [Reduced NADPH---hemoprotein reductase] (MNXM728239) + O2 (MNXM735438) = [Oxidized NADPH---hemoprotein reductase] (MNXM729103) + licodione (MNXM732885) + H2O (WATER)
Not balanced or not checked.
Compounds:
- (2S)-liquiritigenin (MNXM1370925; chebi:28777), C15H12O4, charge 0, SMILES O=C1C[C@@H](C2=CC=C(O)C=C2)OC2=C1C=CC(O)=C2
- [Reduced NADPH---hemoprotein reductase] (MNXM728239; keggC:C03024)
- O2 (MNXM735438; chebi:15379), O2, charge 0, SMILES O=O
- [Oxidized NADPH---hemoprotein reductase] (MNXM729103; keggC:C03161)
- licodione (MNXM732885; chebi:77711), C15H11O5, charge -1, SMILES O=C(CC(=O)C1=C(O)C=C(O)C=C1)C1=CC=C([O-])C=C1
- H2O (WATER; mnx:WATER), H2O, charge 0, SMILES [H]O[H]
EC numbers: 1.14.14.162 (flavanone 2-hydroxylase)

The same reaction in each source database:
- KEGG R07198 (liquiritigenin,[reduced NADPH---hemoprotein reductase]:oxygen oxidoreductase (licodione-forming)): Liquiritigenin + [Reduced NADPH---hemoprotein reductase] + Oxygen <=> Licodione + [Oxidized NADPH---hemoprotein reductase] + H2O
